HPVs infect host epithelial cells through TLRs
The role of TLRs in cervical cancer with HPV infection: a review. Xiao Yang, et al. Signal Transduct Target Ther. 2017;2:17055. PMC5668671, Figure 5

HPVs infect host epithelial cells through TLRs. The HPVs DNA viral replication is synchronous with host cellular DNA replication. The cells express E6/E7/E5 oncoproteins to damage the infected cells by inhibiting the expression of tumor suppressors p53 and Rb and decreasing apoptosis. E6/E7/E5 oncoproteins can also activate the PI3K/Akt/mTOR signaling pathway. All these processes enhance cell proliferation and promote tumor growth.

Candidate Homo sapiens genes, from OCR of the figure and alias matching: EGFR, EGF, MTOR
